MNXR142754: Core8 (Mucin O-Glycan) Export

Reaction: Core8 [side 1] = Core8 [side 2]
Mass and charge balanced. Transport between compartments.
Compounds:
- Core8 (MNXM16842; biggM:core8)

The same reaction in each source database:
- BiGG CORE8t (Core8 (Mucin O-Glycan) Export): Core8 g [extracellular] = Core8 g [Golgi]
- BiGG DM_core8_g (Demand for Core8, Golgi Apparatus): Core8 g [model boundary] = Core8 g [Golgi]
- BiGG EX_core8_e (Exchange of Core 8 (Mucin O-Glycan)): Core8 g [model boundary] = Core8 g [extracellular]
- BiGG HMR_9662 (HMR 9662): Core8 g [extracellular] = Core8 g [cytosol]
- BiGG HMR_9671 (HMR 9671): Core8 g [cytosol] = Core8 g [Golgi]
